MNXR155069: UDP-Glucuronosyltransferase (UGT) cytosolic (chenodeoxycholic acid)

Reaction: UDP (MNXM1102128) + chenodeoxycholate 3-O-(beta-D-glucuronate) (MNXM1363620) + H(+) (MNXM1) = UDP-alpha-D-glucuronate (MNXM1104890) + chenodeoxycholate (MNXM727182)
Mass and charge balanced.
Compounds:
- UDP (MNXM1102128; chebi:58223), C9H11N2O12P2, charge -3, SMILES O=C1C=CN([C@@H]2O[C@H](COP(=O)([O-])OP(=O)([O-])[O-])[C@@H](O)[C@H]2O)C(=O)N1
- chenodeoxycholate 3-O-(beta-D-glucuronate) (MNXM1363620; chebi:136894), C30H46O10, charge -2, SMILES C[C@H](CCC(=O)[O-])[C@H]1CC[C@H]2[C@@H]3[C@H](O)C[C@@H]4C[C@H](O[C@@H]5O[C@H](C(=O)[O-])[C@@H](O)[C@H](O)[C@H]5O)CC[C@]4(C)[C@H]3CC[C@]12C
- H(+) (MNXM1; mnx:PROTON), H, charge 1, SMILES [H+]
- UDP-alpha-D-glucuronate (MNXM1104890; chebi:58052), C15H19N2O18P2, charge -3, SMILES O=C1C=CN([C@@H]2O[C@H](COP(=O)([O-])OP(=O)([O-])O[C@H]3O[C@H](C(=O)[O-])[C@@H](O)[C@H](O)[C@H]3O)[C@@H](O)[C@H]2O)C(=O)N1
- chenodeoxycholate (MNXM727182; chebi:36234), C24H39O4, charge -1, SMILES C[C@H](CCC(=O)[O-])[C@H]1CC[C@H]2[C@@H]3[C@H](O)C[C@@H]4C[C@H](O)CC[C@]4(C)[C@H]3CC[C@]12C

The same reaction in each source database:
- BiGG CDCA3GSc (UDP-Glucuronosyltransferase (UGT) cytosolic (chenodeoxycholic acid)): UDP C9H11N2O12P2 + Chenodeoxycholic acid-3glucuronide, CDCA-3G = UDP-D-glucuronate + Chenodeoxycholate
- BiGG CDCA3GSr (UDP-Glucuronosyltransferase (UGT) ER (chenodeoxycholic acid)): UDP C9H11N2O12P2 + Chenodeoxycholic acid-3glucuronide, CDCA-3G = UDP-D-glucuronate + Chenodeoxycholate
